Kim2021 - Development of a Genome-Scale Metabolic Model and Phenome Analysis of the Probiotic Escherichia coli Strain Nissle 1917 (BioModels BIOMD0000001062): Valine, leucine and isoleucine degradation
Organism: Escherichia coli
5 reactions and 6 genes.
The model assigns no subsystems; reactions are grouped by the KEGG pathway of their KEGG reaction, so a group may be only a fragment of its pathway.

1. Acetyl-CoA C-acetyltransferase (ACACT1r), EC 2.3.1.9
   2 Acetyl-CoA ⇌ Acetoacetyl-CoA + Coenzyme A  (cytosol)
   Genes: atoB [ECOLIN_RS12985] or fadI [ECOLIN_RS13555] or fadA [ECOLIN_RS22165]

2. Methylmalonyl-CoA mutase (MMM2), EC 5.4.99.2
   Succinyl-CoA → (R)-Methylmalonyl-CoA  (cytosol)
   Genes: scpA [ECOLIN_RS16230]

3. Isoleucine transaminase (ILETA), EC 2.6.1.42
   L-Isoleucine + 2-Oxoglutarate ⇌ (S)-3-Methyl-2-oxopentanoate + L-Glutamate  (cytosol)
   Genes: ilvE [ECOLIN_RS21660]

4. Valine transaminase (VALTA), EC 2.6.1.42, 2.6.1.6
   L-Valine + 2-Oxoglutarate ⇌ 3-Methyl-2-oxobutanoate + L-Glutamate  (cytosol)
   Genes: ilvE [ECOLIN_RS21660]

5. Leucine transaminase (irreversible) (LEUTAi), EC 2.6.1.42, 2.6.1.6, 2.6.1.67
   4-Methyl-2-oxopentanoate + L-Glutamate → L-Leucine + 2-Oxoglutarate  (cytosol)
   Genes: ilvE [ECOLIN_RS21660] or tyrB [ECOLIN_RS23420]

Genes: ilvE, tyrB, atoB, fadI, fadA, scpA